PIAS3 (protein inhibitor of activated STAT, 3)
Signalling relations curated in SPIKE. Organism: Homo sapiens.

Member of: SUMO ligases (family); PIAS (family); SUMO E3 ligases (family); CBP-PIAS3-SMAD3 (complex); P300-PIAS3-SMAD3 (complex)
Downstream: PIAS3 inhibits (-) STAT3 by physical interaction [Levy 2002, PMID 11709556]
Downstream: PIAS3 inhibits (-) MITF by physical interaction [Levy 2002, PMID 11709556]
Interacts with: MITF (IP) [PMID 16189514]; SMAD3 (IP) [PMID 16189514]; SMAD4 (IP) [PMID 16189514]; RELA (IP) [PMID 15140884, 16189514]; AR [PMID 11071847]; PRPF40A (IP) [PMID 15231748, 16713569]; SREBF2 (Y2H) [PMID 20936779]; STAT3 (IP) [PMID 11266437, 16189514, 19569236]; SKIL (Y2H) [PMID 15231748]; ATF7IP (Y2H) [PMID 15231748]; GLUL (Y2H) [PMID 20936779]; MBD1 (Y2H) [PMID 17066076]; GFI1 (IP) [PMID 16713569]; UBE2I (Y2H) [PMID 20936779]; ZFHX3 (IP) [PMID 16251211]; HDAC1 (IP) [PMID 16189514]